Nickel (part 3 of 3)
Mus musculus, Comparative Toxicogenomics Database, MeSH D009532

- Melatonin inhibits the reaction [Nickel results in increased expression of PYCARD mRNA] (PMID 36504304)
- Nickel inhibits the reaction [Melatonin results in decreased expression of PYCARD protein] (PMID 36504304)
- [SELENOM protein affects the susceptibility to Nickel] which affects the expression of PYCARD mRNA (PMID 36504304)
- [SELENOM protein affects the susceptibility to Nickel] which affects the expression of PYCARD protein (PMID 36504304)
- [Copper co-treated with Lead co-treated with Cadmium co-treated with Zinc co-treated with Mercury co-treated with Chromium co-treated with Manganese co-treated with Nickel] results in increased expression of RELA protein (PMID 28035397)
- [Zinc co-treated with Nickel co-treated with Cobalt] affects the reaction [Dietary Fats affects the expression of RELA mRNA] (PMID 23503329)
- Melatonin affects the reaction [Nickel affects the reaction [SELENOM protein affects the expression of TXNIP mRNA]] (PMID 36504304)
- Melatonin inhibits the reaction [SELENOM protein affects the susceptibility to Nickel] (PMID 36504304)
- Nickel affects the reaction [SELENOM protein affects the expression of TXNIP mRNA] (PMID 36504304)
- SELENOM protein affects the susceptibility to Nickel (PMID 36504304)
- [SELENOM protein affects the susceptibility to Nickel] which affects the expression of TXN1 mRNA (PMID 36504304)
- Celecoxib inhibits the reaction [Nickel results in increased expression of SLC16A3 mRNA] (PMID 27452194)
- Dexamethasone inhibits the reaction [Nickel results in increased expression of SLC16A3 mRNA] (PMID 27452194)
- Indomethacin inhibits the reaction [Nickel results in increased expression of SLC16A3 mRNA] (PMID 27452194)
- Celecoxib inhibits the reaction [Nickel results in increased expression of SLC2A1 mRNA] (PMID 27452194)
- Dexamethasone inhibits the reaction [Nickel results in increased expression of SLC2A1 mRNA] (PMID 27452194)
- Indomethacin inhibits the reaction [Nickel results in increased expression of SLC2A1 mRNA] (PMID 27452194)
- Nickel inhibits the reaction [SLC39A8 protein results in increased uptake of Zinc] (PMID 27956349)
- Acetylcysteine inhibits the reaction [[nickel chloride results in increased abundance of Nickel] which results in increased phosphorylation of SMAD2 protein] (PMID 38488660)
- [nickel chloride results in increased abundance of Nickel] which results in increased phosphorylation of SMAD2 mRNA (PMID 38488660)
- [nickel chloride results in increased abundance of Nickel] which results in increased phosphorylation of SMAD2 protein (PMID 38488660)
- Acetylcysteine inhibits the reaction [[nickel chloride results in increased abundance of Nickel] which results in increased phosphorylation of SMAD3 protein] (PMID 38488660)
- [nickel chloride results in increased abundance of Nickel] which results in increased phosphorylation of SMAD3 mRNA (PMID 38488660)
- [nickel chloride results in increased abundance of Nickel] which results in increased phosphorylation of SMAD3 protein (PMID 38488660)
- [nickel chloride results in increased abundance of Nickel] which affects the expression of and affects the localization of SQSTM1 protein (PMID 36794572)
- TBX21 gene mutant form results in increased susceptibility to Nickel analog (PMID 24499286)
- [nickel chloride results in increased abundance of Nickel] which results in decreased expression of TFAM mRNA (PMID 36794572)
- [nickel chloride results in increased abundance of Nickel] which results in decreased expression of TFAM protein (PMID 36794572)
- Acetylcysteine inhibits the reaction [[nickel chloride results in increased abundance of Nickel] which results in increased expression of TGFB1 protein] (PMID 38488660)
- [nickel chloride results in increased abundance of Nickel] which results in increased expression of TGFB1 mRNA (PMID 38488660)
- [nickel chloride results in increased abundance of Nickel] which results in increased expression of TGFB1 protein (PMID 38488660)
- Nickel inhibits the reaction [Melatonin results in decreased expression of TXN1 mRNA] (PMID 36504304)
- Nickel inhibits the reaction [Melatonin results in decreased expression of TXNIP mRNA] (PMID 36504304)
- Acetylcysteine inhibits the reaction [[nickel chloride results in increased abundance of Nickel] which results in increased expression of VIM protein] (PMID 38488660)
- [nickel chloride results in increased abundance of Nickel] which results in increased expression of VIM mRNA (PMID 38488660)
- [nickel chloride results in increased abundance of Nickel] which results in increased expression of VIM protein (PMID 38488660)

Effects on cell and tissue processes:
- [Copper co-treated with Lead co-treated with Cadmium co-treated with Zinc co-treated with Mercury co-treated with Chromium co-treated with Manganese co-treated with Nickel] results in increased apoptotic process, in Epidermis, Cell Line (PMID 28035397)
- Nickel analog results in increased apoptotic process, in NIH 3T3 Cells (PMID 24579805)
- 2-(4-morpholinyl)-8-phenyl-4H-1-benzopyran-4-one inhibits the reaction [Melatonin inhibits the reaction [[[nickel chloride results in increased abundance of Nickel] which affects autophagosome assembly] which results in increased autophagosome]], in Neurons, Cell Line, Tumor (PMID 35568058)
- 2-(4-morpholinyl)-8-phenyl-4H-1-benzopyran-4-one promotes the reaction [[[nickel chloride results in increased abundance of Nickel] which affects autophagosome assembly] which results in increased autophagosome], in Neurons, Cell Line, Tumor (PMID 35568058)
- Melatonin inhibits the reaction [[[nickel chloride results in increased abundance of Nickel] which affects autophagosome assembly] which results in increased autophagosome], in Neurons, Cell Line, Tumor (PMID 35568058)
- [[nickel chloride results in increased abundance of Nickel] which affects autophagosome assembly] which results in increased autophagosome, in Neurons, Cell Line, Tumor (PMID 35568058)
- [nickel chloride results in increased abundance of Nickel] which affects autophagosome assembly, in Neurons, Cell Line, Tumor (PMID 35568058)
- Nickel results in increased cell activation, in Dermis, Dendritic Cells (PMID 21544193)
- Melatonin inhibits the reaction [[nickel chloride results in increased abundance of Nickel] which affects cell morphogenesis], in Brain, Neurons (PMID 35568058)
- [nickel chloride results in increased abundance of Nickel] which affects cell morphogenesis, in Brain, Neurons (PMID 35568058)
- Nickel analog affects cell population proliferation, in Bone Marrow, Endothelium, Stem Cells (PMID 20936915)
- [Nickel analog co-treated with Copper analog] results in decreased cell population proliferation, in Macrophages, Cell Line (PMID 24977413)
- Nickel analog results in decreased cell population proliferation, in NIH 3T3 Cells (PMID 24579805, 25169089)
- Nickel analog results in increased cell population proliferation, in Bone Marrow, Endothelial Cells, Stem Cells (PMID 25144474)
- Nickel inhibits the reaction [[acyl-ghrelin affects cellular calcium ion homeostasis] which results in increased abundance of Calcium], in Hypothalamus, Neurons, Intracellular Space (PMID 28877214)
- [Copper co-treated with Lead co-treated with Cadmium co-treated with Zinc co-treated with Mercury co-treated with Chromium co-treated with Manganese co-treated with Nickel] results in decreased cellular metabolic process, in Epidermis, Cell Line (PMID 28035397)
- [Nickel analog co-treated with Copper analog] results in increased cellular response to DNA damage stimulus, in Macrophages, Cell Line (PMID 24977413)
- Nickel analog affects chemotaxis, in Bone Marrow, Endothelium, Stem Cells (PMID 20936915)
- Acetylcysteine inhibits the reaction [[nickel chloride results in increased abundance of Nickel] which results in increased detection of oxidative stress], in Lung (PMID 38488660)
- Acetylcysteine inhibits the reaction [[[nickel chloride results in increased abundance of Nickel] which results in increased detection of oxidative stress] which results in decreased abundance of Glutathione], in Lung (PMID 38488660)
- Acetylcysteine inhibits the reaction [[[nickel chloride results in increased abundance of Nickel] which results in increased detection of oxidative stress] which results in increased abundance of Malondialdehyde], in Lung (PMID 38488660)
- Melatonin affects the reaction [Nickel affects the reaction [SELENOM protein affects detection of oxidative stress]], in Spleen (PMID 36504304)
- Melatonin affects the reaction [[[SELENOM protein affects the susceptibility to Nickel] which affects detection of oxidative stress] which affects the abundance of Glutathione Disulfide], in Spleen (PMID 36504304)
- Melatonin inhibits the reaction [[[nickel chloride results in increased abundance of Nickel] which affects detection of oxidative stress] which results in increased abundance of Malondialdehyde], in Neurons, Cell Line, Tumor (PMID 35568058)
- Melatonin inhibits the reaction [[[nickel chloride results in increased abundance of Nickel] which affects detection of oxidative stress] which results in increased abundance of Malondialdehyde], in Brain (PMID 35568058)
- Melatonin inhibits the reaction [[Nickel results in increased detection of oxidative stress] which results in decreased abundance of Glutathione], in Spleen (PMID 36504304)
- Melatonin inhibits the reaction [[Nickel results in increased detection of oxidative stress] which results in decreased abundance of Glutathione Disulfide], in Spleen (PMID 36504304)
- Nickel affects the reaction [Melatonin affects the reaction [SELENOM protein affects detection of oxidative stress]], in Spleen (PMID 36504304)
- Nickel affects the reaction [SELENOM protein affects detection of oxidative stress], in Spleen (PMID 36504304)
- [[nickel chloride results in increased abundance of Nickel] which affects detection of oxidative stress] which results in increased abundance of Malondialdehyde, in Neurons, Cell Line, Tumor (PMID 35568058)
- [[nickel chloride results in increased abundance of Nickel] which affects detection of oxidative stress] which results in increased abundance of Malondialdehyde, in Brain (PMID 35568058)
- [nickel chloride results in increased abundance of Nickel] which results in increased detection of oxidative stress, in Neurons, Cell Line, Tumor (PMID 35568058)
- [nickel chloride results in increased abundance of Nickel] which results in increased detection of oxidative stress, in Lung (PMID 38488660)
- [[nickel chloride results in increased abundance of Nickel] which results in increased detection of oxidative stress] which results in decreased abundance of Glutathione, in Lung (PMID 38488660)
- [[nickel chloride results in increased abundance of Nickel] which results in increased detection of oxidative stress] which results in increased abundance of Malondialdehyde, in Lung (PMID 38488660)
- [[nickel chloride results in increased abundance of Nickel] which results in increased detection of oxidative stress] which results in increased abundance of Reactive Oxygen Species, in Neurons, Cell Line, Tumor (PMID 35568058)
- Nickel results in increased detection of oxidative stress, in Spleen (PMID 36504304)
- [Nickel results in increased detection of oxidative stress] which results in decreased abundance of Glutathione, in Spleen (PMID 36504304)
- [Nickel results in increased detection of oxidative stress] which results in decreased abundance of Glutathione Disulfide, in Spleen (PMID 36504304)
- [SELENOM protein affects the susceptibility to Nickel] which affects detection of oxidative stress, in Spleen (PMID 36504304)
- [[SELENOM protein affects the susceptibility to Nickel] which affects detection of oxidative stress] which affects the abundance of Glutathione Disulfide, in Spleen (PMID 36504304)
- [nickel chloride results in increased abundance of Nickel] which affects drinking behavior (PMID 35568058)
- [nickel chloride results in increased abundance of Nickel] which affects eating behavior (PMID 35568058)
- [nickel chloride results in increased abundance of Nickel] which results in increased epithelial to mesenchymal transition, in Lung (PMID 38488660)
- HIF1A gene mutant form inhibits the reaction [Nickel results in decreased fatty acid oxidation], in Fibroblasts, Mitochondria (PMID 26051273)
- Nickel results in decreased fatty acid oxidation, in Fibroblasts, Mitochondria (PMID 26051273)
- Nickel results in increased inflammatory response, in Spleen (PMID 36504304)
- Nickel analog results in increased lactate dehydrogenase activity, in NIH 3T3 Cells (PMID 25169089)
- Celecoxib inhibits the reaction [Nickel results in increased leukocyte chemotaxis involved in inflammatory response], in Skin (PMID 27452194)
- Dexamethasone inhibits the reaction [Nickel results in increased leukocyte chemotaxis involved in inflammatory response], in Skin (PMID 27452194)
- Indomethacin inhibits the reaction [Nickel results in increased leukocyte chemotaxis involved in inflammatory response], in Skin (PMID 27452194)
- Nickel results in increased leukocyte chemotaxis involved in inflammatory response, in Skin (PMID 27452194)
- [nickel chloride results in increased abundance of Nickel] which results in increased leukocyte migration involved in inflammatory response, in Liver (PMID 36794572)
- [nickel chloride results in increased abundance of Nickel] which results in increased leukocyte migration involved in inflammatory response, in Lung (PMID 38488660)
- [nickel chloride results in increased abundance of Nickel] which affects locomotion involved in locomotory behavior (PMID 35568058)
- Nickel inhibits the reaction [Arachidonic Acid results in increased manganese ion transmembrane transport], in Cell Line, Tumor (PMID 2125206)
- N-benzylglucamine dithiocarbamate inhibits the reaction [Nickel results in increased membrane lipid catabolic process], in Lung (PMID 8854218)
- Nickel results in increased membrane lipid catabolic process, in Lung (PMID 8854218)
- Succimer inhibits the reaction [Nickel results in increased membrane lipid catabolic process], in Lung (PMID 8854218)
- Nickel affects mitochondrion organization, in Spleen, Mitochondria (PMID 36504304)
- [nickel chloride results in increased abundance of Nickel] which affects mitochondrion organization, in Liver, Mitochondria (PMID 36794572)
- SELENOM protein affects the reaction [Nickel affects mitochondrion organization], in Spleen, Mitochondria (PMID 36504304)
- [nickel chloride results in increased abundance of Nickel] which results in increased mitophagy, in Liver, Mitochondria (PMID 36794572)
- [[nickel chloride results in increased abundance of Nickel] which results in increased mitophagy] which affects the localization of SQSTM1 protein, in Liver, Mitochondria (PMID 36794572)
- [Copper co-treated with Lead co-treated with Cadmium co-treated with Zinc co-treated with Mercury co-treated with Chromium co-treated with Manganese co-treated with Nickel] affects mitotic cell cycle process, in Epidermis, Cell Line (PMID 28035397)
- [[Copper co-treated with Lead co-treated with Cadmium co-treated with Zinc co-treated with Mercury co-treated with Chromium co-treated with Manganese co-treated with Nickel] affects mitotic cell cycle process] which results in decreased mitotic G1 phase, in Epidermis, Cell Line (PMID 28035397)
- [[Copper co-treated with Lead co-treated with Cadmium co-treated with Zinc co-treated with Mercury co-treated with Chromium co-treated with Manganese co-treated with Nickel] affects mitotic cell cycle process] which results in decreased mitotic G2 phase, in Epidermis, Cell Line (PMID 28035397)
- [[Copper co-treated with Lead co-treated with Cadmium co-treated with Zinc co-treated with Mercury co-treated with Chromium co-treated with Manganese co-treated with Nickel] affects mitotic cell cycle process] which results in increased mitotic S phase, in Epidermis, Cell Line (PMID 28035397)
- Celecoxib inhibits the reaction [Nickel results in decreased nickel cation homeostasis], in Skin (PMID 27452194)
- Celecoxib inhibits the reaction [[Nickel results in decreased nickel cation homeostasis] which results in decreased abundance of Nickel], in Skin (PMID 27452194)
- Dexamethasone inhibits the reaction [Nickel results in decreased nickel cation homeostasis], in Skin (PMID 27452194)
- Dexamethasone inhibits the reaction [[Nickel results in decreased nickel cation homeostasis] which results in increased abundance of Nickel], in Skin (PMID 27452194)
- Indomethacin inhibits the reaction [Nickel results in decreased nickel cation homeostasis], in Skin (PMID 27452194)
- Indomethacin inhibits the reaction [[Nickel results in decreased nickel cation homeostasis] which results in decreased abundance of Nickel], in Skin (PMID 27452194)
- Nickel results in decreased nickel cation homeostasis, in Skin (PMID 27452194)
- [Nickel results in decreased nickel cation homeostasis] which results in increased abundance of Nickel, in Skin (PMID 27452194)
- [titanium nickelide results in decreased nickel cation homeostasis] which results in increased abundance of Nickel, in Skin (PMID 27452194)
- [Nickel analog co-treated with Copper analog] results in decreased phagocytosis, in Macrophages, Cell Line (PMID 24977413)
- 2-(4-morpholinyl)-8-phenyl-4H-1-benzopyran-4-one inhibits the reaction [Melatonin inhibits the reaction [[nickel chloride results in increased abundance of Nickel] which affects protein lipidation]], in Neurons, Cell Line, Tumor (PMID 35568058)
- 2-(4-morpholinyl)-8-phenyl-4H-1-benzopyran-4-one promotes the reaction [[nickel chloride results in increased abundance of Nickel] which affects protein lipidation], in Neurons, Cell Line, Tumor (PMID 35568058)
- Melatonin inhibits the reaction [[nickel chloride results in increased abundance of Nickel] which affects protein lipidation], in Brain (PMID 35568058)
- Melatonin inhibits the reaction [[nickel chloride results in increased abundance of Nickel] which affects protein lipidation], in Neurons, Cell Line, Tumor (PMID 35568058)
- [nickel chloride results in increased abundance of Nickel] which affects protein lipidation, in Brain (PMID 35568058)
- [nickel chloride results in increased abundance of Nickel] which affects protein lipidation, in Neurons, Cell Line, Tumor (PMID 35568058)
- [nickel chloride results in increased abundance of Nickel] which results in increased protein lipidation, in Liver (PMID 36794572)
- [Copper co-treated with Lead co-treated with Cadmium co-treated with Zinc co-treated with Mercury co-treated with Chromium co-treated with Manganese co-treated with Nickel] affects reactive oxygen species metabolic process, in Epidermis, Cell Line (PMID 28035397)
- [[Copper co-treated with Lead co-treated with Cadmium co-treated with Zinc co-treated with Mercury co-treated with Chromium co-treated with Manganese co-treated with Nickel] affects reactive oxygen species metabolic process] which results in increased abundance of Reactive Oxygen Species, in Epidermis, Cell Line (PMID 28035397)
- Melatonin inhibits the reaction [[[nickel chloride results in increased abundance of Nickel] which affects reactive oxygen species metabolic process] which results in increased abundance of Reactive Oxygen Species], in Neurons, Cell Line, Tumor (PMID 35568058)
- [nickel chloride results in increased abundance of Nickel] which affects reactive oxygen species metabolic process, in Neurons, Cell Line, Tumor (PMID 35568058)
- [[nickel chloride results in increased abundance of Nickel] which affects reactive oxygen species metabolic process] which results in increased abundance of Reactive Oxygen Species, in Neurons, Cell Line, Tumor (PMID 35568058)
- Acetylcysteine inhibits the reaction [[nickel chloride results in increased abundance of Nickel] which results in decreased superoxide dismutase activity], in Lung (PMID 38488660)
- Nickel analog results in decreased superoxide dismutase activity, in NIH 3T3 Cells (PMID 25169089)
- [nickel chloride results in increased abundance of Nickel] which results in decreased superoxide dismutase activity, in Lung (PMID 38488660)
- Nickel results in decreased superoxide dismutase activity, in Spleen (PMID 36504304)
- Nickel analog affects tube formation, in Bone Marrow, Endothelium, Stem Cells (PMID 20936915)
